H3K27-met (Histone H3 lysine 27 methylated)
Signalling relations curated in SPIKE. Organism: Homo sapiens.

- Member of: H3 (complex)
- Upstream: H3K27-unmet activates (+) H3K27-met. Unreal regulation im the aim for map creation
- Upstream: KDM6B activates (+) the regulation of H3K27-unmet by H3K27-met by demethylation, acting on H3K27-met [Shi 2007, PMID 17909537]
- Upstream: KDM6A activates (+) the regulation of H3K27-unmet by H3K27-met by demethylation, acting on H3K27-met [Shi 2007, PMID 17909537]
- Downstream: H3K27-met activates (+) PRC2 by physical interaction, acting on EED [Margueron 2010, PMID 20300089]
- Downstream: H3K27-met activates (+) H3K27-unmet. Unreal regulation im the aim for map creation
- Downstream: H3K27-met activates (+) PRC1 by physical interaction, acting on CBX7 [Pasini 2010, PMID 20385584]